Pathway: protein lipoylation via endogenous pathway
Organism: Streptomyces griseus subsp. griseus (strain JCM 4626 / CBS 651.72 / NBRC 13350 / KCC S-0626 / ISP 5235)

Class: Protein modification

Sub-pathway: protein N(6)-(lipoyl)lysine from octanoyl-[acyl-carrier-protein]
Step 1 of 2: Octanoyltransferase, gene lipB (SGR_5320), UniProt B1VZM4, EC 2.3.1.181
  octanoyl-[ACP] + L-lysyl-[protein] = N(6)-octanoyl-L-lysyl-[protein] + holo-[ACP] + H(+) [RHEA:17665]
  Location: Cytoplasm
  Function: Catalyzes the transfer of endogenously produced octanoic acid from octanoyl-acyl-carrier-protein onto the lipoyl domains of lipoate-dependent enzymes. Lipoyl-ACP can also act as a substrate although octanoyl-ACP is likely to be the physiological substrate.
  Evidence for the pathway: by sequence model
Step 2 of 2: Lipoyl synthase, gene lipA (SGR_5319), UniProt B1VZM3, EC 2.8.1.8
  [[Fe-S] cluster scaffold protein carrying a second [4Fe-4S](2+) cluster] + N(6)-octanoyl-L-lysyl-[protein] + 2 oxidized [2Fe-2S]-[ferredoxin] + 2 S-adenosyl-L-methionine + 4 H(+) = [[Fe-S] cluster scaffold protein] + N(6)-[(R)-dihydrolipoyl]-L-lysyl-[protein] + 4 Fe(3+) + 2 hydrogen sulfide + 2 5'-deoxyadenosine + 2 L-methionine + 2 reduced [2Fe-2S]-[ferredoxin] [RHEA:16585]
  Cofactors: [4Fe-4S] cluster
  Location: Cytoplasm
  Function: Catalyzes the radical-mediated insertion of two sulfur atoms into the C-6 and C-8 positions of the octanoyl moiety bound to the lipoyl domains of lipoate-dependent enzymes, thereby converting the octanoylated domains into lipoylated derivatives.
  Evidence for the pathway: by sequence model
